Isopentenyl diphosphate biosynthesis via DXP pathway in Acinetobacter baumannii (strain ACICU)

Class: Isoprenoid biosynthesis

Sub-pathway: isopentenyl diphosphate from 1-deoxy-D-xylulose 5-phosphate
Step 1 of 6: 1-deoxy-D-xylulose 5-phosphate reductoisomerase, gene dxr (ACICU_02094), UniProt B2I325, EC 1.1.1.267
  1-deoxy-D-xylulose 5-phosphate + NADPH + H(+) => 2-C-methyl-D-erythritol 4-phosphate + NADP(+) [RHEA:13717]
  Cofactors: Mg(2+), Mn(2+)
  Function: Catalyzes the NADPH-dependent rearrangement and reduction of 1-deoxy-D-xylulose-5-phosphate (DXP) to 2-C-methyl-D-erythritol 4-phosphate (MEP).
  Evidence for the pathway: by sequence model
Step 2 of 6: 2-C-methyl-D-erythritol 4-phosphate cytidylyltransferase, gene ispD (ACICU_02004), UniProt B2I2A2, EC 2.7.7.60
  2-C-methyl-D-erythritol 4-phosphate + CTP + H(+) = 4-CDP-2-C-methyl-D-erythritol + diphosphate [RHEA:13429]
  Evidence for the pathway: by sequence model
Step 3 of 6: 4-diphosphocytidyl-2-C-methyl-D-erythritol kinase, gene ispE (ACICU_00788), UniProt B2HUM5, EC 2.7.1.148
  4-CDP-2-C-methyl-D-erythritol + ATP = 4-CDP-2-C-methyl-D-erythritol 2-phosphate + ADP + H(+) [RHEA:18437]
  Evidence for the pathway: by sequence model
Step 4 of 6: 2-C-methyl-D-erythritol 2,4-cyclodiphosphate synthase, gene ispF (ACICU_02105), UniProt B2I336, EC 4.6.1.12
  4-CDP-2-C-methyl-D-erythritol 2-phosphate = 2-C-methyl-D-erythritol 2,4-cyclic diphosphate + CMP [RHEA:23864]
  Cofactors: a divalent metal cation
  Function: Involved in the biosynthesis of isopentenyl diphosphate (IPP) and dimethylallyl diphosphate (DMAPP), two major building blocks of isoprenoid compounds. Catalyzes the conversion of 4-diphosphocytidyl-2-C-methyl-D-erythritol 2-phosphate (CDP-ME2P) to 2-C-methyl-D-erythritol 2,4-cyclodiphosphate (ME-CPP) with a corresponding release of cytidine 5-monophosphate (CMP).
  Evidence for the pathway: by sequence model
Step 5 of 6: 4-hydroxy-3-methylbut-2-en-1-yl diphosphate synthase (flavodoxin), gene ispG (ACICU_00511), UniProt B2I3E5, EC 1.17.7.3
  (2E)-4-hydroxy-3-methylbut-2-enyl diphosphate + oxidized [flavodoxin] + H2O + 2 H(+) = 2-C-methyl-D-erythritol 2,4-cyclic diphosphate + reduced [flavodoxin] [RHEA:43604]
  Cofactors: [4Fe-4S] cluster
  Evidence for the pathway: by sequence model
Step 6 of 6: 4-hydroxy-3-methylbut-2-enyl diphosphate reductase, gene ispH (ACICU_03371), UniProt B2HZW3, EC 1.17.7.4
  isopentenyl diphosphate + 2 oxidized [2Fe-2S]-[ferredoxin] + H2O = (2E)-4-hydroxy-3-methylbut-2-enyl diphosphate + 2 reduced [2Fe-2S]-[ferredoxin] + 2 H(+) [RHEA:24488]
  dimethylallyl diphosphate + 2 oxidized [2Fe-2S]-[ferredoxin] + H2O = (2E)-4-hydroxy-3-methylbut-2-enyl diphosphate + 2 reduced [2Fe-2S]-[ferredoxin] + 2 H(+) [RHEA:24825]
  Cofactors: [4Fe-4S] cluster
  Evidence for the pathway: by sequence model
